DRC9 (IQ motif containing G)
Signalling relations curated in SPIKE. Organism: Homo sapiens.

- Interacts with: BAG6 (IP) [PMID 16713569]